Permethrin
Musca domestica, Comparative Toxicogenomics Database, MeSH D026023

Interactions in context:
- PARA gene mutant form results in decreased susceptibility to Permethrin (PMID 29183579)
- PARA protein mutant form results in decreased susceptibility to Permethrin (PMID 18252244)
- PARA protein results in increased susceptibility to Permethrin (PMID 18252244)
